# Gibberellin A34
KEGG compound C11868

[Properties]
- Formula: C19H24O6
- Exact mass: 348.1573
- Mol weight: 348.39

[Reactions]
- Gibberellin A4 + 2-Oxoglutarate + Oxygen <=> Gibberellin A34 + Succinate + CO2 (R06338, EC 1.14.11.13)
- Gibberellin A34 <=> Gibberellin A34-catabolite (R06342, EC 1.14.11.13)

[Pathways]
- Diterpenoid biosynthesis (map00904)

[Classification]
- Lipids > PR  Prenol lipids > PR01 Isoprenoids > PR0104 C20 isoprenoids (diterpenes) > PR010417 Gibberellins
- Phytochemical compounds > Terpenoids > Diterpenoids (C20) > Gibberellins

[Cross-references]
- CAS: 32630-92-5
- PubChem: 14030
- LIPIDMAPS: LMPR0104170025
- KNApSAcK: C00000034
- NIKKAJI: J4.763E
